MNXR170352: reaction in the MetaNetX namespace

Reaction: reduced [NADPH--hemoprotein reductase] + O2 + 9alpha,11alpha-methylene thromboxane A2 = oxidized [NADPH--hemoprotein reductase] + 19-hydroxy-9alpha,11alpha-methylene thromboxane A2 + H2O
Not balanced or not checked.
Compounds:
- reduced [NADPH--hemoprotein reductase] (MNXM1090405; rheaG:11964)
- O2 (MNXM735438; chebi:15379), O2, charge 0, SMILES O=O
- 9alpha,11alpha-methylene thromboxane A2 (MNXM745490; chebi:138322), C21H33O4, charge -1, SMILES CCCCC[C@H](O)/C=C/[C@H]1O[C@H]2C[C@H](C2)[C@@H]1C/C=C\CCCC(=O)[O-]
- oxidized [NADPH--hemoprotein reductase] (MNXM1090406; rheaG:11965)
- 19-hydroxy-9alpha,11alpha-methylene thromboxane A2 (MNXM745491; chebi:138323), C21H33O5, charge -1, SMILES CC(O)CCC[C@H](O)/C=C/[C@H]1O[C@H]2C[C@H](C2)[C@@H]1C/C=C\CCCC(=O)[O-]
- H2O (WATER; mnx:WATER), H2O, charge 0, SMILES [H]O[H]

The same reaction in each source database:
- Rhea 54740: 9alpha,11alpha-methylene thromboxane A2 + reduced [NADPH--hemoprotein reductase] + O2 = 19-hydroxy-9alpha,11alpha-methylene thromboxane A2 + oxidized [NADPH--hemoprotein reductase] + H2O + H(+)
